Reaction: 2-Oxo-4-phenylbutyric acid (MNXM101665) + an L-alpha-amino acid (MNXM381) = a 2-oxo acid + L-homophenylalanine (MNXM7479)
Not balanced or not checked.
Compounds:
- 2-Oxo-4-phenylbutyric acid (MNXM101665; chebi:181422), C10H10O3, charge 0, SMILES O=C(O)C(=O)CCC1=CC=CC=C1
- an L-alpha-amino acid (MNXM381; chebi:59869), C2H4NO2*, charge 0, SMILES [*][C@H]([NH3+])C(=O)[O-]
- a 2-oxo acid (named as in the source reaction)
- L-homophenylalanine (MNXM7479; chebi:43103), C10H13NO2, charge 0, SMILES N[C@@H](CCC1=CC=CC=C1)C(=O)O

The same reaction in each source database:
- KEGG: 2-Oxo-4-phenylbutyric acid + L-Amino acid <=> L-Homophenylalanine + 2-Oxo acid

Names: L-amino acid:2-oxo-4-phenylbutyric-acid aminotransferase
EC numbers: 2.6.1.-
Source identifiers: KEGG R10503
MetaNetX MNXR113839
